CPD-1119 (cpd22885) in ModelSEED biochemistry

formula C10H15NO9R, charge -1; SMILES *C(=O)N[C@H]1[C@H]([C@H](O)[C@H](O)CO)OC(O)(C(=O)[O-])C[C@@H]1O

Synonyms: an N-acyl-neuraminate

MetaCyc CPD-1119

Formed in:
- H2O + CPD-189 <=> CMP + H+ + CPD-1119 (rxn17875, EC 3.1.4.40)
- H2O + CPD-624 <=> Phosphate + CPD-1119 (rxn20234, EC 3.1.3.29)
Consumed in:
- CTP + CPD-1119 <=> PPi + CPD-189 (rxn19068, EC 2.7.7.43)